# proteasome beta subunit
KEGG ortholog K03433
Symbol: psmB, prcB
EC: 3.4.25.1

[Pathways]
Proteasome (map03050)

[Functional classification]
KEGG Orthology (KO) > Brite Hierarchies > Protein families: metabolism > Peptidases and inhibitors
KEGG Orthology (KO) > Brite Hierarchies > Protein families: genetic information processing > Proteasome
Enzymes > 3. Hydrolases > 3.4  Acting on peptide bonds (peptidases) > 3.4.25  Threonine endopeptidases > 3.4.25.1  proteasome endopeptidase complex
Peptidases and inhibitors > Threonine peptidases > Family T1: proteasome family
Proteasome > Prokaryotic proteasome > Core particles (20S proteasome)

[Genes in model organisms]
Mycobacterium tuberculosis H37Rv: prcB

[Cross-references]
COG: COG0638

[References]
Nagy I et al. The 20S proteasome of Streptomyces coelicolor. J Bacteriol 180:5448-53 (1998) PMID:9765579
Yamada S et al. Archaeal proteasomes effectively degrade aggregation-prone proteins and reduce cellular toxicities in mammalian cells. J Biol Chem 281:23842-51 (2006) doi:10.1074/jbc.M601274200
